Ortholog: Golgi SNAP receptor complex member 1
KEGG ortholog K08495
Symbol: GOSR1, GOS1

Pathways:
- SNARE interactions in vesicular transport (map04130)

Functional classification:
- KEGG Orthology (KO) > Brite Hierarchies > Protein families: genetic information processing > Membrane trafficking
- Membrane trafficking > SNARE > SNAP-25[N] (Qb) > Gos1 (Gos28)

Genes in model organisms:
- Homo sapiens (human): GOSR1
- Mus musculus (house mouse): Gosr1
- Drosophila melanogaster (fruit fly): Gos28
- Caenorhabditis elegans (nematode): gos-28
- Saccharomyces cerevisiae (budding yeast): GOS1
- Arabidopsis thaliana (thale cress): GOS11, GOS12
- Rattus norvegicus (rat): Gosr1
- Danio rerio (zebrafish): gosr1
- Schizosaccharomyces pombe (fission yeast): gos1
- Oryza sativa japonica (Japanese rice): 4328159, 4345680, 4347065

References:
- Bui TD et al. cDNA characterization and chromosomal mapping of human golgi SNARE GS27 and GS28 to chromosome 17. Genomics 57:285-8 (1999) doi:10.1006/geno.1998.5649
